Organism: Arthrobacter sp

Sub-pathway: 4-hydroxybenzoate from 4-chlorobenzoate
Step 2 of 3: 4-chlorobenzoate--CoA ligase, gene fcbA1, UniProt P86831, EC 6.2.1.33
  4-chlorobenzoate + ATP + CoA = 4-chlorobenzoyl-CoA + AMP + diphosphate [RHEA:23220] PMID:15068371
  Cofactors: Mg(2+)
  Evidence for the pathway: by similarity
Step 2 of 3: 4-chlorobenzoate--CoA ligase, gene fcbA2, UniProt P86832, EC 6.2.1.33
  4-chlorobenzoate + ATP + CoA = 4-chlorobenzoyl-CoA + AMP + diphosphate [RHEA:23220] PMID:15068371
  Cofactors: Mg(2+)
  Evidence for the pathway: by similarity
Step 2 of 3: 4-chlorobenzoyl coenzyme A dehalogenase-1, gene fcbB1, UniProt O85078, EC 3.8.1.7
  4-chlorobenzoyl-CoA + H2O = 4-hydroxybenzoyl-CoA + chloride + H(+) [RHEA:14853] PMID:15068371, PMID:7918379
  Evidence for the pathway: by similarity
Step 2 of 3: 4-chlorobenzoyl coenzyme A dehalogenase-2, gene fcbB2, UniProt Q9LCU3, EC 3.8.1.7
  4-chlorobenzoyl-CoA + H2O = 4-hydroxybenzoyl-CoA + chloride + H(+) [RHEA:14853] PMID:15068371, PMID:7918379
  Evidence for the pathway: by similarity
Step 3 of 3: 4-hydroxybenzoyl-CoA thioesterase, gene fcbC, UniProt Q04416, EC 3.1.2.23
  4-hydroxybenzoyl-CoA + H2O = 4-hydroxybenzoate + CoA + H(+) [RHEA:11948] PMID:12732540

Pathway: 4-chlorobenzoate degradation (xenobiotic degradation) in Arthrobacter sp.
